# ZNF711 (ZFX family zinc finger ZNF711)

Organism: Homo sapiens
Source: CollecTRI2
Regulator class: DNA-binding transcription factor
Content: signed links from curated resources and from text mining of abstracts (ExTRI2); counts in brackets are statements of an increase or a decrease

Repressed targets (2):
- SLC31A1 (solute carrier family 31 member 1): ExTRI2 (2 up, 1 down); PMID 34521054
- KDM5C (lysine demethylase 5C): ExTRI2, GOA (1 up, 1 down); PMID 31691806, 20346720
